8-hydroxythioguanine
Sus scrofa, Comparative Toxicogenomics Database, MeSH C400279

Effects on cell and tissue processes:
- [deoxynivalenol affects regulation of cellular metabolic process] which results in increased abundance of 8-hydroxythioguanine, in Intestinal Mucosa, Cell Line (PMID 35307453)
